Reaction: O2 + Myricetin <-> 2 H2O + Oxidized donor (SABIO-RK)

Streptomyces coelicolor: laccase (EC 1.10.3.2), SCO6712 (Q9XAL8). Source: Biochemical studies of the multicopper oxidase (small laccase) from Streptomyces coelicolor using bioactive phytochemicals and site- directed mutagenesis (PMID 23815400).
  O2 + Myricetin => Oxidized donor + H2O; cofactor Cu2+; rate law Michaelis-Menten; recombinant; pH 7, 60 °C; kcat 8.1 ± 0.8 s^-1, concentration(Myricetin) 0.0001 to 0.004 M, concentration(unknown compound) 0.006 mg/ml, kcat/Km(Myricetin) 9000 ± 3000 M^-1 s^-1, Km(Myricetin) 0.0009 ± 0.0003 M